Kinetic measurements of one enzymatic reaction
Rattus norvegicus: dihydropyrimidinase (EC 3.5.2.2).
  - forward direction; pH 7, 30 °C; Km(6-Methyldihydrouracil) 0.0003 M, Vmax 0.00015 mol s^-1 g^-1
Rattus norvegicus: dihydropyrimidinase (EC 3.5.2.2). Source: Rat liver imidase (PMID 8388376).
  - forward direction; tissue liver; pH 9.5, 30 °C; Km(6-Methyldihydrouracil) 0.0005 M, Vmax 0.0002167 mol s^-1 g^-1

Reaction: H2O + 6-Methyldihydrouracil <-> 3-Ureidobutanoic acid (SABIO-RK)